Class: enzyme

Ligands:
1. Approved drug: ritonavir (inhibitor, inhibition; pKi 6.9; human; PMID 16248836)

Target: CYP3A5
Family: CYP3 family
Genes: human CYP3A5